YDL012C (SGD:S000002170)
GO-CAM causal activity model. Organism: Saccharomyces cerevisiae S288C.

Annotated activities:
- YDL012C has no recorded biological process [no data found: GO_REF:0000015]
- YDL012C has no recorded molecular function [no data found: GO_REF:0000015]
Other statements:
- YDL012C (located in cell periphery) [high throughput direct assay: PMID 26928762]
- YDL012C (located in cellular bud) [high throughput direct assay: PMID 26928762]
- YDL012C (located in plasma membrane) [direct assay: PMID 12514182]